Organism: Homo sapiens
Type: enzyme
EC: 2.4.1.149
Location: Golgi apparatus membrane; Single-pass type II membrane protein
General function: Involved in galactosyltransferase activity
Specific function: Beta-1,3-N-acetylglucosaminyltransferase that plays a role in the elongation of specific branch structures of multiantennary N-glycans. Has strong activity towards tetraantennary N-glycans and 2,6 triantennary glycans
Domains: Galactosyl_T (PF01762)

## Associated metabolites
Poly-N-acetyllactosamine

## Gene Ontology
Component: cell part; membrane
Function: transferase activity; transferase activity, transferring glycosyl groups; catalytic activity; galactosyltransferase activity; transferase activity, transferring hexosyl groups
Process: macromolecule modification; protein amino acid glycosylation; protein modification process; macromolecule metabolic process; metabolic process

## References
PMID 15486459, PMID 15620693, PMID 15917431

Protein: UDP-GlcNAc:betaGal beta-1,3-N-acetylglucosaminyltransferase 8 (gene B3GNT8, UniProt Q7Z7M8, HMDBP09235, locus 19q13.2); also called BGnT-8, Beta-1,3-Gn-T8, Beta-1,3-N-acetylglucosaminyltransferase 8, Beta3Gn-T8